Regulon: Rex regulon
Species: Saccharomonospora viridis DSM 43017
Database: RegPrecise 3
Biological process: Energy metabolism
Effector: NADH
Regulator family: Rex
Regulator locus tag: Svir_02840
Regulog: Rex - Actinomycetales
Regulator type: Transcription factor
Regulation mode: repressor
Size: 21 genes in 4 operons
Method: comparative genomics reconstruction; positions are relative to the first gene's start codon

Regulated operons:
Operon whiB
  Site: TCGTGAAAGCATTCACAA at -87 (score 6.1)
  whiB (Svir_30700): WhiB-family transcriptional regulator involved in differentiation and sporulation
Operon hppA
  Site: AAGTGATCAAATTCACAC at -197 (score 4.4)
  hppA (Svir_35830): Pyrophosphate-energized proton pump (EC 3.6.1.1)
Operon nuoA-nuoB-nuoCD-nuoCD-nuoE-nuoF-nuoG-nuoH-nuoI-nuoJ-nuoK-nuoL-nuoM-nuoN
  Sites: TTGTGAATGGCTTCACAA at -226 (score 5.8); TTGTGAAGGTATTCACAT at -195 (score 5.8)
  nuoA (Svir_03160): NADH ubiquinone oxidoreductase chain A (EC 1.6.5.3)
  nuoB (Svir_03170): NADH-ubiquinone oxidoreductase chain B (EC 1.6.5.3)
  nuoCD (Svir_03180): NADH-ubiquinone oxidoreductase chain C, chainD (EC 1.6.5.3)
  nuoCD (Svir_03190): NADH-ubiquinone oxidoreductase chain C, chainD (EC 1.6.5.3)
  nuoE (Svir_03200): NADH-ubiquinone oxidoreductase chain E (EC 1.6.5.3)
  nuoF (Svir_03210): NADH-ubiquinone oxidoreductase chain F (EC 1.6.5.3)
  nuoG (Svir_03220): NADH-ubiquinone oxidoreductase chain G (EC 1.6.5.3)
  nuoH (Svir_03230): NADH-ubiquinone oxidoreductase chain H (EC 1.6.5.3)
  nuoI (Svir_03240): NADH-quinone oxidoreductase, chain I
  nuoJ (Svir_03250): NADH-ubiquinone oxidoreductase chain J (EC 1.6.5.3)
  nuoK (Svir_03260): NADH-ubiquinone oxidoreductase chain K (EC 1.6.5.3)
  nuoL (Svir_03270): NADH-ubiquinone oxidoreductase chain L (EC 1.6.5.3)
  nuoM (Svir_03280): NADH-ubiquinone oxidoreductase chain M (EC 1.6.5.3)
  nuoN (Svir_03290): NADH-ubiquinone oxidoreductase chain N (EC 1.6.5.3)
Operon rex-hemA-hemC-hemD-hemB
  Site: TTGTGCCTACGTTCACAA at -120 (score 5.3)
  rex (Svir_02840): Redox-sensitive transcriptional regulator Rex
  hemA (Svir_02850): Glutamyl-tRNA reductase (EC 1.2.1.70)
  hemC (Svir_02860): Porphobilinogen deaminase (EC 2.5.1.61)
  hemD (Svir_02870): Uroporphyrinogen-III methyltransferase (EC 2.1.1.107) / Uroporphyrinogen-III synthase (EC 4.2.1.75)
  hemB (Svir_02880): Porphobilinogen synthase (EC 4.2.1.24)
